Text mining of the figure suggests these Homo sapiens genes: EGFR, HBEGF, ADAM17, AR, SMAD2, SMAD3, ARG1

Caption: ANG II signaling and vascular fibrosis. Transforming growth factor (TGF)-β1 plays a central role in ANG II-induced vascular fibrosis. AT1R can induce TGF-β1 through an ADAM17/TNF-α pathway as well as through EGFR transactivation leading to ER stress and ROS generation. Likewise, AT1R can induce p38 activation and Arg-1 expression, both of which lead to collagen production. ANG II-induced MR activation also induces ASK1 and downstream Nox induction leading to ROS and TGF-β1 signaling.
Paper: Angiotensin II Signal Transduction: An Update on Mechanisms of Physiology and Pathophysiology. Steven J. Forrester, et al. Physiol Rev. 2018 Jul 1;98(3):1627-1738. PMC6335102, F7
Pathway figure: ANG II signaling and vascular fibrosis
